Organism: Homo sapiens

Regulation collected from pathway and interaction resources:
ADAM10 (Disintegrin and metalloproteinase domain-containing protein 10) acts on [this gene product] [CellTalkDB, Cellinker, HINT, IntAct; PMID 23035126, 23091066, 33961781, 37516108, 26686862]
APP (Amyloid-beta precursor protein) acts on [this gene product] [CellTalkDB; PMID 28066176]
AR (Androgen receptor) regulates transcription of [this gene product] [HTRIdb; PMID 20610535]

Intercellular roles and location: adhesion, cell adhesion, cell surface, extracellular, intracellular, plasma membrane, plasma membrane transmembrane, receptor, transmembrane

Target: TSPAN15
Identifier: O95858
Protein name: Tetraspanin-15